A compound

Properties
Formula: C43H68O15
Exact mass: 824.4558
Mol weight: 824.99

Classification
Phytochemical compounds > Terpenoids > Triterpenoids (C30) > Oleananes

Name of this compound: Yiamoloside B
KEGG compound C08990

Cross-references
CAS: 80311-28-0
PubChem: 11182
ChEBI: 10092
KNApSAcK: C00003560
J-GLOBAL: J2.767.768A
